DUMP biosynthesis in Coxiella burnetii (strain CbuK_Q154) (Coxiella burnetii (strain Q154))

Class: Pyrimidine metabolism

Sub-pathway: dUMP from dCTP (dUTP route)
Step 1 of 2: dCTP deaminase, gene dcd (CbuK_0323), UniProt B6J4W5, EC 3.5.4.13
  dCTP + H2O + H(+) = dUTP + NH4(+) [RHEA:22680]
  Evidence for the pathway: by sequence model
